Organism: Bordetella parapertussis (strain 12822 / ATCC BAA-587 / NCTC 13253)

Sub-pathway: precorrin-2 from uroporphyrinogen III
Step 1 of 1: Siroheme synthase, gene cysG (BPP1151), UniProt Q7WB57, EC 2.1.1.107, 1.3.1.76, 4.99.1.4
  uroporphyrinogen III + 2 S-adenosyl-L-methionine = precorrin-2 + 2 S-adenosyl-L-homocysteine + H(+) [RHEA:32459]
  precorrin-2 + NAD(+) = sirohydrochlorin + NADH + 2 H(+) [RHEA:15613]
  siroheme + 2 H(+) = sirohydrochlorin + Fe(2+) [RHEA:24360]
  Function: Multifunctional enzyme that catalyzes the SAM-dependent methylations of uroporphyrinogen III at position C-2 and C-7 to form precorrin-2 via precorrin-1. Then it catalyzes the NAD-dependent ring dehydrogenation of precorrin-2 to yield sirohydrochlorin. Finally, it catalyzes the ferrochelation of sirohydrochlorin to yield siroheme.
  Evidence for the pathway: by sequence model

Sub-pathway: sirohydrochlorin from precorrin-2
Step 1 of 1: Siroheme synthase, gene cysG (BPP1151), UniProt Q7WB57, EC 2.1.1.107, 1.3.1.76, 4.99.1.4
  uroporphyrinogen III + 2 S-adenosyl-L-methionine = precorrin-2 + 2 S-adenosyl-L-homocysteine + H(+) [RHEA:32459]
  precorrin-2 + NAD(+) = sirohydrochlorin + NADH + 2 H(+) [RHEA:15613]
  siroheme + 2 H(+) = sirohydrochlorin + Fe(2+) [RHEA:24360]
  Evidence for the pathway: by sequence model

Sub-pathway: siroheme from sirohydrochlorin
Step 1 of 1: Siroheme synthase, gene cysG (BPP1151), UniProt Q7WB57, EC 2.1.1.107, 1.3.1.76, 4.99.1.4
  uroporphyrinogen III + 2 S-adenosyl-L-methionine = precorrin-2 + 2 S-adenosyl-L-homocysteine + H(+) [RHEA:32459]
  precorrin-2 + NAD(+) = sirohydrochlorin + NADH + 2 H(+) [RHEA:15613]
  siroheme + 2 H(+) = sirohydrochlorin + Fe(2+) [RHEA:24360]
  Evidence for the pathway: by sequence model

Pathway: siroheme biosynthesis (porphyrin-containing compound metabolism) in Bordetella parapertussis (strain 12822 / ATCC BAA-587 / NCTC 13253).
